Inhibition, 5-hydroxytryptamine transporter (5-HTT; SERT)
Key event 619, AOP-Wiki

Level of organisation: Molecular
Cell type: motor neuron
Component: process neurotransmitter reuptake (GO:0098810), object sodium-dependent serotonin transporter (PR:000015189), action decreased
Component: process serotonin uptake (GO:0051610), object sodium-dependent serotonin transporter (PR:000015189), action decreased
Downstream events: Increased, muscular waves in foot; Increased, valve movement; Increased, serotonin (5-HT); Increase, cilia movement; Increased, oocyte maturation; increased mantel display; Increased, extracellular serotonin
Taxa (evidence): rodents (high), fish (high)
Life stages: All life stages (moderate)
Sex: Unspecific (high)

Part of:
- 5-hydroxytryptamine transporter (5-HTT; SERT) inhibition leading to population decline (AOP 97, as molecular initiating event)
- 5-hydroxytryptamine transporter (5-HTT; SERT) inhibition leading to decreased shelter seeking and increased predation (AOP 98, as molecular initiating event)
- 5-hydroxytryptamine transporter (5-HTT) inhibition leading to population increase (AOP 195, as molecular initiating event)
- 5-hydroxytryptamine transporter inhibition leading to decreased reproductive success and population decline (AOP 203, as molecular initiating event)
- 5-hydroxytryptamine transporter inhibition leading to increased reproductive success and population increase (AOP 204, as molecular initiating event)
- Inhibition, 5-hydroxytryptamine transporter (5-HTT; SERT) leads to Inhibition, Feeding (AOP 568, as molecular initiating event)

How it works:
Inhibitors of the serotonin reuptake transporter (SERT; 5-hydroxytryptamine transporter; 5-HTT) block the reuptake of the neurotransmitter serotonin, increasing its residence time in synapses (McDonald 2017; Correira et al. 2023). Selective serotonin reuptake inhibitor (SSRI) antidepressants are a class of compounds known to inhibit serotonin reuptake transporter activity (McDonald 2017).

How it is measured or detected:
- Toxcast assays that target the serotonin transporter (5-HTT; SERT) gene SLC6A4 include: NVS_TR_rSERT,NVS_TR_rSERT.
- SERT activity can be measured by the rate of uptake of radiolabeled compounds into cells, with development of fluorescent dyes a recent development (Persson et al. 2023).
- Real time PCR can be used to measure transcript abundance of genes for SERT, which is an indirect – and only semi-quantitative indicator of protein abundance.
- Serotonin concentrations can be measured via microdialysis/high-performance liquid chromatography, fast-scan cyclic voltammetry, N-Shaped Multiple Cyclic Square Wave Voltammetry, and Fast-Scan Controlled-Adsorption Voltammetry (Rojas Cabrera et al. 2023).

Taxonomic applicability:
Life Stage: Applies to all life stages with developed brain and central nervous systems.
Sex: Applies to both males and females.
Taxonomic: Primarily studied in laboratory rodents, humans, and fish.

References:
Correia, D., Domingues, I., Faria, M., and Oliveira, M. 2023. Effects of fluoxetine on fish: What do we know and where should we focus our efforts in the future? Science of the Total Environment 857: 159486.
McDonald, M.D. 2017. An AOP analysis of selective serotonin reuptake inhibitors (SSRIs) for fish. Comparative Biochemistry and Physiology, Part C-Toxicology and Pharmacology 197: 19–31.
Persson, M., Vikingsson, S., Kronstrand, R., and Green, H. 2023. Characterization of neurotransmitter inhibition for seven cathinones by a proprietary fluorescent dye method. Drug Testing and Analysis 16(4): 339-347.
Rojas Cabrera, J.M., Oesterle, T.S., Rusheen, A.E., Goyal, A., Scheitler, K.M., Mandybur, I., Blaha, C.D., Bennet, K.E., Heien, M.L., Jang, D.P., Lee, K.H., Oh, Y., and Shin, H. 2023. Techniques for Measurement of Serotonin: Implications in Neuropsychiatric Disorders and Advances in Absolute Value Recording Methods. ACS Chemical Neuroscience 14(24): 4264-4273.
NOTE: Italics indicate edits from John Frisch January 2025.